Reaction: losartan carboxylic acid (MNXM1108319) + NADP(+) (MNXM5) + H2O (WATER) = losartan (MNXM1108372) + O2 (MNXM735438) + NADPH (MNXM738702)
Not balanced or not checked.

The same reaction in each source database:
- SABIO-RK: H+ + NADPH + O2 + Losartan = H2O + NADP+ + Losartan carboxylic acid

Names: unspecific monooxygenase
EC numbers: 1.14.14.1 (unspecific monooxygenase)
Source identifiers: SABIO-RK 15954
MetaNetX MNXR195311
